BMP-2 and Wnt/Beta-catenin signaling pathways participate in the pharmacological activity of naringin in mediating osteogenic differentiation
The Development of Naringin for Use against Bone and Cartilage Disorders. Juwen Gan, et al. Molecules. 2023 May;28(9). PMC10180405, F3

BMP-2 and Wnt/β-catenin signaling pathways participate in the pharmacological activity of naringin in mediating osteogenic differentiation. BMP-2 may interact with its receptors, such as BMPRII and BMPRI; this is followed by the activation of Smad1/5/8, which recruits Smad4, forming a complex and entering the nucleus for the transcriptional mediation of osteogenic factors, such as RUNX-2. After being activated by Wnt, β-catenin is stabilized and translocated to the nucleus for the transcriptional mediation of osteogenic factors. Activated β-catenin may also stimulate the BMP-2/Smad signaling pathway to induce osteogenic differentiation. Naringin can stimulate the BMP-2/Smad and Wnt/β-catenin signaling pathways to promote osteogenic differentiation. Abbreviations: BMP, bone morphogenetic protein; BMPRs, BMP receptors; SMAD: suppressor of mothers against decapentaplegic; Runx-2, Runt-related transcription factor-2; LRP, LDL receptor-related protein; Axin2, axis inhibition protein 2; APC, adenomatous polyposis coli; CK1α, casein kinase 1α; TCF-4, transcription factor 4; LEF1, lymphoid enhancer-binding factor 1.

Possible Homo sapiens genes, matched automatically to the figure's text: SMAD4, SMAD5, LRP5, LRP6, AXIN2, APC, CTNNB1, RUNX2, TCF4
